colfosceril palmitate
Homo sapiens, Comparative Toxicogenomics Database, MeSH C081581

Effects on cell and tissue processes:
- [sodium arsenite affects lipid metabolic process] which results in decreased abundance of colfosceril palmitate, in Hep G2 Cells (PMID 38734222)
- [Uranium affects phosphatidylcholine metabolic process] which results in increased abundance of colfosceril palmitate, in Kidney Tubules, Proximal, Epithelial Cells, Cell Line (PMID 35525329)
